Kinetic measurements of one enzymatic reaction
Rhodococcus sp.: amidase (EC 3.5.1.4). Source: Acyl transfer activity of an amidase from Rhodococcus sp. strain R312: formation of a wide range of hydroxamic acids (PMID 9687439).
  - forward direction; rate law Ping Pong Bi Bi; recombinant; pH 7, 22 °C; concentration(unknown compound) 0.00165 mg/ml, Km(Pivalamide) 0.0001 M, concentration(Hydroxylamine) 0.5 M, Km(Hydroxylamine) 0.055 M, concentration(Pivalamide) 0.1 M, kcat 15 s^-1

Reaction: Hydroxylamine + Pivalamide <-> NH3 + Pivalylhydroxamic acid (SABIO-RK)
MetaNetX Reaction: MNXR129462